TAF2: innate immunity interactions
Curated in InnateDB. Organism: Homo sapiens.

ISG15 interacts with TAF2 (physical association). affinity chromatography technology, PMID 16009940; coimmunoprecipitation, epithelial cell, cervical cancer cell line, PMID 16009940
TAF2 interacts with ELAVL1 (physical association; TAF2 rna). anti bait coimmunoprecipitation, epithelial cell, cervical cancer cell line, PMID 19322201